A KEGG ortholog group

[Reactions catalysed]
- L-Glyceraldehyde + NADPH + H+ <=> Glycerol + NADP+ (R10563)

[Pathways]
- Pentose and glucuronate interconversions (map00040)
- Metabolic pathways (map01100)
- Microbial metabolism in diverse environments (map01120)

[Modules]
- Galacturonate degradation, fungi, galacturonate => glycerol (M00630)

[Functional classification]
- Enzymes > 1. Oxidoreductases > 1.1  Acting on the CH-OH group of donors > 1.1.1  With NAD+ or NADP+ as acceptor > 1.1.1.372  D/L-glyceraldehyde reductase

This ortholog is L-glyceraldehyde reductase.
KEGG ortholog K18107
Symbol: GAAD
EC: 1.1.1.372

[Cross-references]
- COG: COG0656

[References]
- Martens-Uzunova ES and Schaap PJ. An evolutionary conserved d-galacturonic acid metabolic pathway operates across filamentous fungi capable of pectin degradation. Fungal Genet Biol 45:1449-57 (2008) doi:10.1016/j.fgb.2008.08.002
